One subsystem of Published model iMO1056, a genome-scale metabolic model of Pseudomonas aeruginosa PAO1: 1 reaction and 3 genes.
The model file names no subsystems; reactions are grouped by the subsystem or pathway that their identifiers have in BiGG, VMH, KEGG or MetaCyc, so a group may be only a fragment of its pathway.

1. methylmalonate-semialdehyde dehydrogenase (malonic semialdehyde), EC 1.2.1, 1.2.1.18, 1.2.1.27
   CoA + Malonate semialdehyde + NAD+ => Acetyl-CoA + CO2 + NADH  (cytosol)
   Genes: PA0130 or PA0747 or mmsA [PA3570]

Subsystem: Inositol Metabolism